EC 2.5.1.59: protein geranylgeranyltransferase type I (BRENDA) (part 3 of 4)
Reaction: geranylgeranyl diphosphate + protein-cysteine = S-geranylgeranyl-protein + diphosphate

Peterson, Y.K.; Wang, X.S.; Casey, P.J.; Tropsha, A. Discovery of geranylgeranyltransferase-I inhibitors with novel scaffolds by the means of quantitative structure-activity relationship modeling, virtual screening, and experimental validation (2009), J. Med. Chem., 52, 4210-4220.
Organisms: Mammalia, Rattus norvegicus
Natural substrates and products: geranylgeranyl diphosphate + Ras-CVLL -> S-geranylgeranyl-Ras-CVLL + diphosphate (tritium labelled geranylgeranyl diphosphate for enzyme assay, His-tagged geranylgeranyl diphosphate) [Mammalia]
Inhibitors (-): 3-chloro-N-[2-oxo-2-[2-[[1-phenyl-3-(4-propoxyphenyl)pyrazol-4-yl]methylidene]hydrazinyl]ethyl]benzamide (GGTI-DU.Sig1, PubChem CID 3311883, inhibitor of protein geranylgeranyltransferase type I) [Mammalia]; 4-[[([5-[(4-ethylphenoxy)methyl]-4-(1-phenylethyl)-4H-pyrazol-3-yl]sulfanyl)acetyl]amino]benzamide (inhibitor identified using quantitative structure-activity realtionship models and virtual screening of chemicals. confirmation of predicted data by experiment) [Rattus norvegicus]; 4-[[2-[[5-(2-methoxyphenyl)-4-phenethyl-1,2,4-triazol-3-yl]sulfanyl]acetyl]amino]benzamide (GGTI-DU.En1, PubChem CID 2118978, inhibitor of protein geranylgeranyltransferase type I) [Mammalia]; 4-[[2-[[5-[(4-ethylphenoxy)methyl]-4-(1-phenylethyl)-1,2,4-triazol-3-yl]sulfanyl]acetyl]amino]benzamide (GGTI-DU.En2, PubChem CID 3455185, inhibitor of protein geranylgeranyltransferase type I, no or little activity against protein farnesyltransferase) [Mammalia]; inhibitors pose a potential treatment for inflammation, multiple sclerosis, atherosclerosis, and other diseases, 47 potential inhibitors with a predicted IC50 greater than 5.50 microM are identified by the use of quantitative structure-activity relationship models and in vitro tests with 7 of them [Mammalia]; N-(2,5-dichlorophenyl)-N'-[[3-(4-methylphenyl)-1-phenylpyrazol-4-yl]methylideneamino]oxamide (GGTI-DU.Sig2, PubChem CID 4277701, inhibitor of protein geranylgeranyltransferase type I) [Mammalia]; N-benzyl-2-[(2-chlorobenzyl)[[5-(4-methylphenyl)-2H-tetrazol-2-yl]acetyl]amino]butanamide (inhibitor identified using quantitative structure-activity realtionship models and virtual screening of chemicals. confirmation of predicted data by experiment) [Rattus norvegicus]; N-benzyl-2-[(2-chlorophenyl)methyl-[2-[5-(4-methylphenyl)tetrazol-2-yl]acetyl]amino]butanamide (GGTI-DU.As2, PubChem CID 3180738, inhibitor of protein geranylgeranyltransferase type I, no or little activity against protein farnesyltransferase) [Mammalia]; N-[(E)-1-(benzylcarbamoyl)-2-[5-(3,4-dichlorophenyl)furan-2-yl]ethenyl]-4-methylbenzamide (inhibitor identified using quantitative structure-activity realtionship models and virtual screening of chemicals. confirmation of predicted data by experiment) [Rattus norvegicus]; N-[2-(benzylamino)-2-oxoethyl]-2-[5-(4-chlorophenyl)tetrazol-2-yl]-N-(4-propan-2-ylphenyl)acetamide (GGTI-DU.As1, PubChem CID 3180720, inhibitor of protein geranylgeranyltransferase type I) [Mammalia]; N-[3-(benzylamino)-1-[5-(3,4-dichlorophenyl)furan-2-yl]-3-oxoprop-1-en-2-yl]-4-methylbenzamide (GGTI-DU.Sig3, PubChem CID 5143450, inhibitor of protein geranylgeranyltransferase type I, no or little activity against protein farnesyltransferase) [Mammalia]
IC50: 0.008 mM for 4-[[([5-[(4-ethylphenoxy)methyl]-4-(1-phenylethyl)-4H-pyrazol-3-yl]sulfanyl)acetyl]amino]benzamide (30°C) [Rattus norvegicus]; 0.035 mM for N-benzyl-2-[(2-chlorobenzyl)[[5-(4-methylphenyl)-2H-tetrazol-2-yl]acetyl]amino]butanamide (30°C) [Rattus norvegicus]; 0.043 mM for N-[(E)-1-(benzylcarbamoyl)-2-[5-(3,4-dichlorophenyl)furan-2-yl]ethenyl]-4-methylbenzamide (30°C) [Rattus norvegicus]
Cloning: recombinant mammalian enzyme expressed in Sf9 cells [Mammalia]
Names used: mammalian GGTase-I [Mammalia]; protein geranylgeranyltransferase type I [Mammalia]

Chen, S.; Fu, L.; Raja, S.M.; Yue, P.; Khuri, F.R.; Sun, S.Y. Dissecting the roles of DR4, DR5 and c-FLIP in the regulation of geranylgeranyltransferase I inhibition-mediated augmentation of TRAIL-induced apoptosis (2010), Mol. Cancer, 9, 23.
Organisms: Homo sapiens
Inhibitors (-): GGTI-298 (induces apoptosis and augments tumor necrosis factor-related apoptosis-inducing ligand (TRAIL)-induced apoptosis in human lung cancer cells. GGTI-298 induces DR4 and DR5 expression and reduces c-FLIP levels. Enforced c-FLIP expression or DR5 knockdown attenuates apoptosis induced by GGTI-298 and TRAIL combination. DR4 knockdown sensitizes cancer cells to GGTI298/TRAIL-induced apoptosis. The combination of GGTI-298 and TRAIL is more effective than each single agent in decreasing the levels of IkappaBalpha and p-Akt)
Source tissue: non-small cell lung cancer cell
Application: medicine (inhibitor GGTI-298 induces apoptosis and augments tumor necrosis factor-related apoptosis-inducing ligand (TRAIL)-induced apoptosis in human lung cancer cells. GGTI-298 induces DR4 and DR5 expression and reduces c-FLIP levels. Enforced c-FLIP expression or DR5 knockdown attenuates apoptosis induced by GGTI-298 and TRAIL combination. DR4 knockdown sensitizes cancer cells to GGTI298/TRAIL-induced apoptosis. The combination of GGTI-298 and TRAIL is more effective than each single agent in decreasing the levels of IkappaBalpha and p-Akt)

Rao, P.V.; Peterson, Y.K.; Inoue, T.; Casey, P.J. Effects of pharmacologic inhibition of protein geranylgeranyltransferase type I on aqueous humor outflow through the trabecular meshwork (2008), Invest. Ophthalmol. Vis. Sci., 49, 2464-2471.
Organisms: Homo sapiens, Sus scrofa
Natural substrates and products: geranylgeranyl diphosphate + Ras protein -> S-geranylgeranyl-Ras protein + diphosphate [Homo sapiens, Sus scrofa]
Inhibitors (-): GGTI-DU40 (1-40 microM dissolved in dimethyl sulfoxide, affects actin cytoskeletal integrity, cell adhesion, cell-cell junctions, myosin II phosphorylation, and membrane localization of GTP-binding proteins in trabecular meshwork cells is tested using immunofluorescence detection and immunoblotting analysis and the effect on aqueous humor outflow) [Homo sapiens]; GGTI-DU40 (5-40 microM dissolved in dimethyl sulfoxide influence cell morphology in a dose and time dependent manner, affects actin cytoskeletal integrity, cell adhesion, cell-cell junctions, myosin II phosphorylation, and membrane localization of GTP-binding proteins in trabecular meshwork cells is tested using immunofluorescence detection and immunoblotting analysis and the effect on aqueous humor outflow (25 and 40 microM)) [Sus scrofa]
IC50: 0.00007 mM for GGTI-DU40 (complete inhibition at 5 microM, tritium-labelled geranylgeranyl diphosphate for activity assay with lysate of trabecular mesh cells, 30°C) [Sus scrofa]
Source tissue: eye (human trabecular meshwork cells, lysate for activity assay) [Homo sapiens]; eye (porcine trabecular meshwork cells, freshly isolated, and organ culture) [Sus scrofa]
Cloning: PCR-amplification of human enzyme for RT-PCR analysis of expression in human trabecular mesh cells [Homo sapiens]
Names used: GGTase-I [Homo sapiens, Sus scrofa]; protein geranylgeranyltransferase type I [Homo sapiens, Sus scrofa]

Ghavami, S.; Mutawe, M.; Schaafsma, D.; Yeganeh, B.; Unruh, H.; Klonisch, T.; Halayko, A. Geranylgeranyl transferase 1 modulates autophagy and apoptosis in human airway smooth muscle (2012), Am. J. Physiol. Lung Cell Mol. Physiol., 302, L420-L428.
Organisms: Homo sapiens
Inhibitors (-): GGTI-298 (treatment of airway smooth muscle cells induces expression of p53-dependent proteins, p53 upregulated modulator of apoptosis Noxa, and damage-regulated autophagy modulator DRAM, this is inhibited by the p53 transcriptional activation inhibitor cyclic-pifithrin-alpha. Inhibition of autophagy with bafilomycin-A1 or short-hairpin RNA silencing of Atg7 substantially augments GGTI-298-induced apoptosis)
Function: physiological function (pharmacological inhibition of protein geranylgeranyltransferase-I induces simultaneous p53-dependent apoptosis and autophagy in airway smooth muscle cells, and autophagy regulates apoptosis induction)
Source tissue: smooth muscle cell (primary culture of airway smooth muscle cell)

Qiao, Y.; Gao, J.; Qiu, Y.; Wu, L.; Guo, F.; Lo, K.K.; Li, D. Design, synthesis, and characterization of piperazinedione-based dual protein inhibitors for both farnesyltransferase and geranylgeranyltransferase-I (2011), Eur. J. Med. Chem., 46, 2264-2273.
Organisms: Rattus norvegicus
Inhibitors (-): (S)-N-(4-(3,4-dichlorophenoxy)benzyl)-6-(1H-indol-3-yl)piperazine-2,5-dione (dual inhibitor for both farnesyl transferase and geranygeranyltransferase-I. Compound occupies both isoprenoid and peptide substrate binding sites); (S)-N-(4-(3-chlorophenoxy)benzyl)-6-(1H-indol-3-yl)piperazine-2,5-dione (dual inhibitor for both farnesyl transferase and geranygeranyltransferase-I)
IC50: 0.021 mM for (S)-N-(4-(3,4-dichlorophenoxy)benzyl)-6-(1H-indol-3-yl)piperazine-2,5-dione (pH 7.4, 30°C); 0.0323 mM for (S)-N-(4-(3-chlorophenoxy)benzyl)-6-(1H-indol-3-yl)piperazine-2,5-dione (pH 7.4, 30°C)
Names used: GGTase-I

Zhou, X.; Qian, J.; Hua, L.; Shi, Q.; Liu, Z.; Xu, Y.; Sang, B.; Mo, J.; Yu, R. Geranylgeranyltransferase I promotes human glioma cell growth through Rac1 membrane association and activation (2013), J. Mol. Neurosci., 49, 130-139.
Organisms: Homo sapiens
Function: physiological function (enzyme GGTase-I is abundantly expressed in human primary glioma tissues. Inhibition or downregulation of GGTase-I markedly decreases the proliferation of glioma cells and induces their apoptosis, while overexpression of GGTase-I promotes cell growth in vitro. Inactivation of GGTase-I eliminates geranylgeranylation of RhoA and Rac1, prevents them from targeting to the plasma membrane, and inhibits Rac1 activity. Overexpressing wild type or constitutively active Rac1 stimulates glioma cell growth, similar to the effect of GGTase-I overexpression. Overexpressing dominant-negative Rac1 or Rac1 with the prenylation site deleted or mutated abrogates GGTase-I-induced proliferation in glioma cells)
Source tissue: U-251 MG cell; U-87MG cell
Application: medicine (enzyme GGTase-I is abundantly expressed in human primary glioma tissues. Inhibition or downregulation of GGTase-I markedly decreases the proliferation of glioma cells and induces their apoptosis, while overexpression of GGTase-I promotes cell growth in vitro. Inactivation of GGTase-I eliminates geranylgeranylation of RhoA and Rac1, prevents them from targeting to the plasma membrane, and inhibits Rac1 activity. Overexpressing wild type or constitutively active Rac1 stimulates glioma cell growth, similar to the effect of GGTase-I overexpression. Overexpressing dominant-negative Rac1 or Rac1 with the prenylation site deleted or mutated abrogates GGTase-I-induced proliferation in glioma cells)
Names used: GGTase-I

Wu, K.; Zhou, X.; Luo, Z. Geranylgeranyltransferase I is essential for dendritic development of cerebellar Purkinje cells (2010), Mol. Brain, 3, 18.
Organisms: Rattus norvegicus
Function: physiological function (inhibition or down-regulation using small interference RNA inhibits dendritic development of Purkinje cells. In contrast, up-regulation of enzyme expression promotes dendritic arborization of Purkinje cells. Neuronal depolarization induced by high K+ or treatment with brain-derived neurotrophic factor BDNF promotes membrane association of Rac1 and dendritic development of Purkinje cells in cultured cerebellar slices. The effect of BDNF or high K+ is inhibited by inhibition or down-regulation of enzyme)
Source tissue: cerebellum (enzyme is abundantly expressed in the developing rat cerebellum, in particular molecular layer, the region enriched with Purkinje cell dendrites)

Gangopadhyay, S.A.; Losito, E.L.; Hougland, J.L. Targeted reengineering of protein geranylgeranyltransferase type I selectivity functionally implicates active-site residues in protein-substrate recognition (2014), Biochemistry, 53, 434-446.
Organisms: Rattus norvegicus
Protein: Pggt1b (P53610), Fnta (Q04631) (Pggt1b (P53610): subunit beta; Fnta (Q04631): subunit alpha)
Natural substrates and products: geranylgeranyl diphosphate + protein-cysteine -> S-geranylgeranyl-protein + diphosphate; the enzyme modifies proteins by attaching a 20-carbon isoprenoid group to a cysteine residue near the C-terminus of a target protein. The enzyme requires a C-terminal Ca1a2X sequence on its substrates, with the a1, a2, and X residues serving as substrate-recognition elements for GGTase-I. Crystallographic structures of rat GGTase-I show a tightly packed and hydrophobic a2 residue binding pocket, consistent with a preference for moderately sized a2 residues in GGTase-I substrates, peptide substrate structure-activity relationship, overview. Identification of specific active-site residues within rat GGTase-I involved in substrate recognition
Function: evolution (tunable selectivity may be a general phenomenon among multispecific enzymes involved in posttranslational modification and raises the possibility of variable substrate selectivity among GGTase-I orthologues from different organisms)
Variants: development of GGTase-I variants with expanded/altered substrate selectivity by site-directed mutagenesis
Application: molecular biology (the GGTase-I variants with altered substrate specificity can serve as tools for studying GGTase-I substrate selectivity and the effects of prenylation pathway modifications on specific proteins)
Names used: GGTase-I

Shen, M.; Pan, P.; Li, Y.; Li, D.; Yu, H.; Hou, T. Farnesyltransferase and geranylgeranyltransferase I: structures, mechanism, inhibitors and molecular modeling (2015), Drug Discov. Today, 20, 267-276.
Organisms: Homo sapiens, Rattus norvegicus
Protein: FNTA (P49354), PGGT1B (P53609) (FNTA (P49354): subunit alpha; PGGT1B (P53609): subunit beta) [Homo sapiens]; Pggt1b (P53610), Fnta (Q04631) (Pggt1b (P53610): subunit beta; Fnta (Q04631): subunit alpha) [Rattus norvegicus]
Natural substrates and products: geranylgeranyl diphosphate + K Ras-cysteine -> S-geranylgeranyl-K Ras + diphosphate [Rattus norvegicus, Homo sapiens]; geranylgeranyl diphosphate + N-Ras-cysteine -> S-geranylgeranyl-N-Ras + diphosphate [Rattus norvegicus, Homo sapiens]; geranylgeranyl diphosphate + protein-cysteine -> S-geranylgeranyl-protein + diphosphate [Rattus norvegicus, Homo sapiens]; geranylgeranyl diphosphate + Rac-cysteine -> S-geranylgeranyl-Rac + diphosphate [Rattus norvegicus, Homo sapiens]; geranylgeranyl diphosphate + Rap-cysteine -> S-geranylgeranyl-Rap + diphosphate [Rattus norvegicus, Homo sapiens]; geranylgeranyl diphosphate + Rap1A-cysteine -> S-geranylgeranyl-Rap1A + diphosphate [Rattus norvegicus, Homo sapiens]; geranylgeranyl diphosphate + Rho-cysteine -> S-geranylgeranyl-Rho + diphosphate [Rattus norvegicus, Homo sapiens]
Substrates and products: GGTase-I can transfer isoprenoids to intracellular proteins that contain CAAX motifs. The isoprenoid groups can be selectively recognized by GGTase-I. The 20-carbon isoprenoid geranylgeranyl from its donor geranylgeranyl diphosphate (GGPP) is specific to GGTase-I. No activity with H-Ras [Homo sapiens]; GGTase-I can transfer isoprenoids to intracellular proteins that contain CAAX motifs. The isoprenoid groups can be selectively recognized by GGTase-I. The 20-carbon isoprenoid geranylgeranyl from its donor geranylgeranyl diphosphate (GGPP) is specific to GGTase-I. Residues Lysalpha164, Hisbeta219, Argbeta263, Lysbeta266 and Tyrbeta272 in GGTase-I can form hydrogen bonds with GGPP. No activity with H-Ras [Rattus norvegicus]
Metals and ions: Mg2+ is not required [Rattus norvegicus, Homo sapiens]; Zn2+ (required for the enzymatic activities of GGTase-I, bound at the beta-subunit) [Homo sapiens]; Zn2+ (required for the enzymatic activities of GGTase-I, bound at the beta-subunit, coordinated by residues Aspbeta269, Cysbeta271 and Hisbeta321 in GGTase-I) [Rattus norvegicus]
Inhibitors (-): (2R,3R,5S)-5-tert-butyl-2-(4-chlorophenyl)-1-[(2-methylphenyl)sulfonyl]pyrrolidine-3-carboxylic acid (compete with the substrate protein rather than GGPP; compete with the substrate protein rather than GGPP) [Homo sapiens]; 2-(3-chlorophenyl)-6-(4-chlorophenyl)-1-[(2-methylphenyl)sulfonyl]-1,2,5,6-tetrahydropyridine-3-carboxylic acid (compete with the substrate protein rather than GGPP; compete with the substrate protein rather than GGPP) [Homo sapiens]; 4-[2-[4-(3-chlorophenyl)-3-oxopiperazin-1-yl]-2-(1H-imidazol-5-yl)ethyl]benzonitrile (is bound to the peptide-binding site by competing with the CAAX substrate in the 4-[2-[4-(3-chlorophenyl)-3-oxopiperazin-1-yl]-2-(1H-imidazol-5-yl)ethyl]benzonitrile-FTase complex, cf. EC 2.5.1.58, but is bound in the lipid-binding pocket together with a portion of the peptide-binding site in the 4-[2-[4-(3-chlorophenyl)-3-oxopiperazin-1-yl]-2-(1H-imidazol-5-yl)ethyl]benzonitrile-GGTase-I complex; is bound to the peptide-binding site by competing with the CAAX substrate in the 4-[2-[4-(3-chlorophenyl)-3-oxopiperazin-1-yl]-2-(1H-imidazol-5-yl)ethyl]benzonitrileFTase complex, cf. EC 2.5.1.58, but is bound in the lipid-binding pocket together with a portion of the peptide-binding site in the L-4-[2-[4-(3-chlorophenyl)-3-oxopiperazin-1-yl]-2-(1H-imidazol-5-yl)ethyl]benzonitrile-GGTase-I complex) [Homo sapiens]; methyl N-([2-(3-chlorophenyl)-6-(4-chlorophenyl)-1-[(2-methylphenyl)sulfonyl]-1,2,5,6-tetrahydropyridin-3-yl]carbonyl)leucinate (with anti-tumor activity; with anti-tumor activity) [Homo sapiens]; most GGT inhibitors are CAAX-competitive inhibitors, except for a few GGPP-competitive inhibitors. Inhibition mechanisms for FTase, EC 2.5.1.58, and GGTase-I are different. Molecular modeling studies of GGTase-I and protein-inhibitor interactions, overview; most GGT inhibitors are CAAX-competitive inhibitors, except for a few GGPP-competitive inhibitors. Inhibition mechanisms for FTase, EC 2.5.1.58, and GGTase-I are different. Molecular modeling studies of GGTase-I and protein-inhibitor interactions, overview [Homo sapiens]; most GGT inhibitors are CAAX-competitive inhibitors, except for a few GGPP-competitive inhibitors; most GGT inhibitors are CAAX-competitive inhibitors, except for a few GGPP-competitive inhibitors [Rattus norvegicus]; N-([(2S)-2-benzyl-4-[(4-methyl-1H-imidazol-5-yl)methyl]-3-oxopiperazin-1-yl]carbonyl)-L-leucine [Homo sapiens]; N-([5-[(1H-imidazol-5-ylamino)methyl]-2'-methylbiphenyl-2-yl]carbonyl)-L-leucine (a non-thiol-containing peptidomi-metic, it can inhibit human tumor growth in mice and the combination therapy with cytotoxic agents is more beneficial than monotherapy. N-([5-[(1H-imidazol-5-ylamino)methyl]-2'-methylbiphenyl-2-yl]carbonyl)-L-leucine is able to induce breast carcinoma apoptosis and tumor regression in H-Ras transgenic mice; a non-thiol-containing peptidomi-metic, it can inhibit human tumor growth in mice and the combination therapy with cytotoxic agents is more beneficial than monotherapy. N-([5-[(1H-imidazol-5-ylamino)methyl]-2'-methylbiphenyl-2-yl]carbonyl)-L-leucine is able to induce breast carcinoma apoptosis and tumor regression in H-Ras transgenic mice) [Homo sapiens]; N-[(5-[[(2R)-2-amino-3-sulfanylpropyl]amino]biphenyl-2-yl)carbonyl]-L-leucine [Homo sapiens]; N-[[4-(imidazol-4-yl)methylamino]-2-(1-naphthyl)benzoyl]leucine [Homo sapiens]; Na-(4-[[1-(3,4-dichlorophenyl)-4-[2-(methylsulfanyl)ethyl]-3-(pyridin-3-yl)-1H-pyrazol-5-yl]oxy]butanoyl)-L-phenylalaninamide [Homo sapiens]; Na-([(5R)-5-tert-butyl-2-(4-chlorophenyl)-1-[(2-methylphenyl)sulfonyl]-2,5-dihydro-1H-pyrrol-3-yl]carbonyl)-L-phenylalaninamide (with anti-tumor activity; with anti-tumor activity) [Homo sapiens]; tetrapeptide CVIL (superposition of the crystal structures of the CVIL-GGTase-I complex; superposition of the crystal structures of the CVIL-GGTase-I complex) [Homo sapiens]
Ki: 0.0000008 mM for Na-(4-[[1-(3,4-dichlorophenyl)-4-[2-(methylsulfanyl)ethyl]-3-(pyridin-3-yl)-1H-pyrazol-5-yl]oxy]butanoyl)-L-phenylalaninamide (pH and temperature not specified in the publication) [Homo sapiens]; 0.0000095 mM for N-([(2S)-2-benzyl-4-[(4-methyl-1H-imidazol-5-yl)methyl]-3-oxopiperazin-1-yl]carbonyl)-L-leucine (pH and temperature not specified in the publication) [Homo sapiens]
IC50: 0.000313 mM for Na-(4-[[1-(3,4-dichlorophenyl)-4-[2-(methylsulfanyl)ethyl]-3-(pyridin-3-yl)-1H-pyrazol-5-yl]oxy]butanoyl)-L-phenylalaninamide (pH and temperature not specified in the publication) [Homo sapiens]; 0.000466 mM for N-([(2S)-2-benzyl-4-[(4-methyl-1H-imidazol-5-yl)methyl]-3-oxopiperazin-1-yl]carbonyl)-L-leucine (pH and temperature not specified in the publication) [Homo sapiens]
Function: malfunction (combined FTase/GGTase-I deficiency significantly reduces K-Ras-induced lung tumors and improves survival without obvious pulmonary toxicity) [Rattus norvegicus, Homo sapiens]; FTase and GGTase-I recognize the same CAAX sequence motif in a protein substrate and catalyze the attachment of farnesyl and geranygeranyl groups to the protein, respectively. The X is the key residue that determines the farnesylation or geranylgeranylation of the CAAX-containing protein. When X is serine, methionine or glutamine the protein substrate is preferentially activated by FTase, but when X is leucine or phenylalanine the protein substrate is preferentially activated by GGTase-I [Rattus norvegicus, Homo sapiens]; physiological function (enzyme GGTase-I has a crucial role in the posttranslational modification of Ras proteins. The enzyme is involved in several diseases, e.g. glaucoma via Rho prenylation, and neurological diseases. GGTase-I catalyzes geranylgeranyl isoprenoid linked to the cysteine residue of the CAAX protein through a thioether linkage, which will enhance the hydrophobicity of the CAAX protein. Meanwhile, the formed CAAX-protein-isoprenoid complex is attached to the endoplasmic reticulum surface) [Rattus norvegicus, Homo sapiens]
Subunits: heterodimer (alphabeta, 1 * 48000, alpha-subunit) [Rattus norvegicus, Homo sapiens]; the alpha subunit is primarily composed of alpha helices that are arranged into different shapes. The alpha subunit is a crescent-shaped super helix. The N-terminal domain is disordered and proline-rich, and has no direct influence on the catalytic activity [Rattus norvegicus, Homo sapiens]; the beta subunit is primarily composed of alpha helices that are arranged into different shapes. The beta subunit is an alpha-alpha barrel. The beta subunit of GGTase-I consists of 13 alpha helices, with 12 alpha helices folded into an alpha-alpha barrel. This arrangement forms a funnel-shaped cavity in the center of the barrel, where the active sites of GGTase-I is located. This cavity is hydrophobic and contains a number of conserved aromatic residues. The N-terminal domain is disordered and proline-rich, and has no direct influence on the catalytic activity [Rattus norvegicus, Homo sapiens]
Molecular weight: 48000 Da [Rattus norvegicus, Homo sapiens]
Application: pharmacology (the enzyme is a promising therapeutic target for the treatment of various Ras-induced cancers and several other kinds of diseases) [Homo sapiens]
Names used: geranylgeranyltransferase type-I [Rattus norvegicus, Homo sapiens]; GGTase-I [Rattus norvegicus, Homo sapiens]

Selvig, K.; Ballou, E.R.; Nichols, C.B.; Alspaugh, J.A. Restricted substrate specificity for the geranylgeranyltransferase-I enzyme in Cryptococcus neoformans: implications for virulence (2013), Eukaryot. Cell, 12, 1462-1471.
Organisms: Cryptococcus neoformans
Protein: CNAG_01036 (J9VNV2) (Ggtase-I beta-subunit; diverse strains, gene Cdc43)
Natural substrates and products: geranylgeranyl diphosphate + Cdc42-cysteine -> S-geranylgeranyl-Cdc42 + diphosphate; geranylgeranyl diphosphate + Cdc420-cysteine -> S-geranylgeranyl-Cdc420 + diphosphate; geranylgeranyl diphosphate + protein-cysteine -> S-geranylgeranyl-protein + diphosphate; geranylgeranyl diphosphate + Rho10-cysteine -> S-geranylgeranyl-Rho10 + diphosphate
Substrates and products: geranylgeranyl diphosphate + Rho10-cysteine -> S-geranylgeranyl-Rho10 + diphosphate (while Rho10 has benn previously predicted to lack a CaaX motif, analysis of the Rho10 transcript sequence using RNA sequencing data reveals that one splice site is misannotated, the corrected sequence contains a CLIL C-terminal motif); the enzyme has a restricted substrate specificity. Ggtase-I substrates often contain CaaL motifs, overview. Of the three Rho paralogues, only GFP-Rho10 localizes to cellular membranes in wild-type cells. This membrane localization is slightly disrupted in the cdc43DELTA mutant, indicating that the Rho10 protein is likely a Ggtase-I substrate
Inhibitors (-): manumycin A (the cdc43DELTA mutant is 2fold more susceptible to this farnesyltransferase inhibitor than the wild-type); tipifarnib (the cdc43DELTA mutant is 4fold more susceptible to this farnesyltransferase inhibitor than the wild-type)
Function: malfunction (the related Rac and Ras proteins are not mislocalized in the cdc43DELTA mutant even though they contain similar CaaL motifs, the membrane localization of each of these GTPases is dependent on the prenylation of the CaaX cysteine. The cdc43DELTA mutant has a growth defect at 37°C and 39°C. The cdc43dELTA mutant does not exhibit cell wall defects. The cdc43DELTA mutant is more susceptible to farnesyltransferase inhibitors); physiological function (Cryptococcus neoformans geranylgeranyltransferase-I is involved in high-temperature growth and morphogenesis. The enzyme belongs to the CaaX prenyltransferases (where CaaX indicates a cysteine followed by two aliphatic amino acids and a variable amino acid) that direct the subcellular localization of a large group of proteins by catalyzing the attachment of hydrophobic isoprenoid moieties onto C-terminal CaaX motifs, thus facilitating membrane association. The enzyme-mediated activity is not essential, but is important for thermotolerance, morphogenesis, and virulence. Ggtase-I function is required for full membrane localization of Rho10 and the two Cdc42 paralogues (Cdc42 and Cdc420). Ggtase-I activity are required for full growth in association with macrophages)
Variants: the cdc43DELTA mutant is created by replacing the entire open reading frame in H99 strain with the dominant nourseothricin (NAT) resistance gene. The cdc43DELTA mutant has a growth defect at 37°C and 39°C. The CDC43 locus is completely deleted in several isolates. The morphology of the cdc43dELTA mutant is indistinguishable from that of the wild-type when grown at 30°C. Both the temperature sensitivity and the morphological defects of the cdc43DELTA mutant are completely rescued by the reintroduction of the wild-type CDC43 allele in the cdc43DELTA CDC43 complemented strain
Cloning: gene cdc43, encoding the Ggtase-I beta-subunit, DNA and amino acid sequence determination and analysis, recombinant expression of wild-ype and mutant enzymes
Names used: CaaX prenyltransferase; CDC43; geranylgeranyltransferase-I; Ggtase-1

Li, Z.; Sun, C.; Zhang, T.; Mo, J.; Shi, Q.; Zhang, X.; Yuan, M.; Chen, L.; Mao, X.; Yu, R.; Zhou, X. Geranylgeranyltransferase I mediates BDNF-induced synaptogenesis (2013), J. Neurochem., 125, 698-712.
Organisms: Rattus norvegicus, Rattus norvegicus Sprague-Dawley
Protein: Pggt1b (P53610), Fnta (Q04631) (Pggt1b (P53610): subunit beta; Fnta (Q04631): subunit alpha) [Rattus norvegicus, Rattus norvegicus Sprague-Dawley]
Natural substrates and products: geranylgeranyl diphosphate + Cdc42-cysteine -> S-geranylgeranyl-Cdc42 + diphosphate [Rattus norvegicus, Rattus norvegicus Sprague-Dawley]; geranylgeranyl diphosphate + protein-cysteine -> S-geranylgeranyl-protein + diphosphate [Rattus norvegicus, Rattus norvegicus Sprague-Dawley]; geranylgeranyl diphosphate + Rac-cysteine -> S-geranylgeranyl-Rac + diphosphate [Rattus norvegicus, Rattus norvegicus Sprague-Dawley]; geranylgeranyl diphosphate + Rap1A-cysteine -> S-geranylgeranyl-Rap1A + diphosphate [Rattus norvegicus, Rattus norvegicus Sprague-Dawley]; geranylgeranyl diphosphate + Rho GTPase-cysteine -> S-geranylgeranyl-Rho GTPase + diphosphate [Rattus norvegicus, Rattus norvegicus Sprague-Dawley]
Inhibitors (-): GGTi-2147 (a potent and selective inhibitor of GGT; potent and selective inhibitor of GGT) [Rattus norvegicus]
Function: malfunction (downregulation or inhibition of GGT decreases synaptogenesis) [Rattus norvegicus]; malfunction (overexpression of GGTbeta promotes the linear density of post-synaptic density protein 95 (PSD 95) and synapsin 1, two major molecular markers of synaptogenesis, while downregulation or inhibition of GGT decreases synaptogenesis) [Rattus norvegicus]; the enzyme includes two subunits: an alpha subunit (GGTalpha), the catalytic subunit, that is shared with farnesyltransferase, EC 2.5.1.58, and a distinct beta subunit (GGTbeta), which is responsible for substrate binding [Rattus norvegicus]; physiological function (the enzyme mediates lipid modification of Rho small GTPases, such as Rho, Rac, and Cdc42, which are important for neuronal synaptogenesis. It promotes the basal and neuronal activity and brain-derived neurotrophic factor (BDNF)-induced dendritic morphogenesis of cultured hippocampal neurons and cerebellar slices. Function and mechanism of geranylgeranyltransferase I in neuronal synaptogenesis, enzyme regulation by factors that promote synaptogenesis, overview. The activities of GGT and Rac are regulated by BDNF) [Rattus norvegicus]
Localisation: the spatiotemporal expression pattern of GGT is correlated with the synaptogenesis in vivo [Rattus norvegicus]; synapse (GGTalpha and GGTbeta are enriched in synaptosome and postsynaptic density fractions from P14 hippocampus) [Rattus norvegicus]; synaptosome (GGTalpha and GGTbeta are enriched in synaptosome and postsynaptic density fractions from P14 hippocampus) [Rattus norvegicus]
Source tissue: brain [Rattus norvegicus]; central nervous system [Rattus norvegicus]; hippocampus [Rattus norvegicus]; neuron (hippocampal and cortical) [Rattus norvegicus]
Subunits: dimer (the enzyme includes two subunits: an alpha subunit (GGTalpha), the catalytic subunit, that is shared with farnesyltransferase, EC 2.5.1.58, and a distinct beta subunit (GGTbeta), which is responsible for substrate binding) [Rattus norvegicus]
pH optimum: 7.5 (assay at) [Rattus norvegicus]
Names used: geranylgeranyltransferase I [Rattus norvegicus]; GGT [Rattus norvegicus]; GGTalpha [Rattus norvegicus]; GGTbeta [Rattus norvegicus]

Gao, S.; Yu, R.; Zhou, X. The role of geranylgeranyltransferase I-mediated protein prenylation in the brain (2015), Mol. Neurobiol., 53, 6925-6937.
Organisms: Homo sapiens, Mus musculus, Rattus norvegicus
Protein: FNTA (P49354), PGGT1B (P53609) (FNTA (P49354): subunit alpha; PGGT1B (P53609): subunit beta) [Homo sapiens]; Fnta (Q61239), Pggt1b (Q8BUY9) (Fnta (Q61239): subunit alpha; Pggt1b (Q8BUY9): subunit beta) [Mus musculus]; Pggt1b (P53610), Fnta (Q04631) (Pggt1b (P53610): subunit beta; Fnta (Q04631): subunit alpha) [Rattus norvegicus]
Natural substrates and products: geranylgeranyl diphosphate + Cdc42-cysteine -> S-geranylgeranyl-Cdc42 + diphosphate [Rattus norvegicus]; geranylgeranyl diphosphate + protein-cysteine -> S-geranylgeranyl-protein + diphosphate [Rattus norvegicus, Homo sapiens, Mus musculus]; geranylgeranyl diphosphate + Rac GTPase-cysteine -> S-geranylgeranyl-Rac GTPase + diphosphate [Rattus norvegicus]; geranylgeranyl diphosphate + RhoA GTPase-cysteine -> S-geranylgeranyl-RhoA GTPase + diphosphate [Rattus norvegicus]
Inhibitors (-): GGTi-2147 (specific GGTIbeta enzyme inhibitor; specific GGTIbeta enzyme inhibitor) [Homo sapiens, Mus musculus, Rattus norvegicus]; GGTI-2418 (a GGTI inhibitor, in clinical trials as potential anti-tumor agent in breast cancer; a GGTI inhibitor, in clinical trials as potential anti-tumor agent in breast cancer) [Homo sapiens]
Function: malfunction (high K+ or bicuculline-induced increases in dendritic spine density are significantly abolished by enzyme inhibition. GGTI not only regulates the basal neuronal dendritic growth but also mediates neuronal activity and BDNF-induced dendritogenesis. Dendrite development of Purkinje cells is dramatically impeded by downregulation of GGTIbeta expression or inhibiting GGTI activity in cultured cerebellar slices) [Rattus norvegicus]; malfunction (mice with lateral ventricular injection of GGTi-2147, a specific GGTI inhibitor, have significant reduction in the membrane association of Rac1 and in the dendritic spine densities in the hippocampus, the cerebellum, and the frontal cortex) [Mus musculus]; physiological function (role of geranylgeranyltransferase I-mediated protein prenylation in the brain. GGTI and geranylgeranylation are involved in neurodegenerative diseases, e.g., aging, Alzheimer's disease, multiple sclerosis, and Niemann-Pick disease type C, mechanism of GGTI-mediated isoprenylation in the pathogenesis of neurodegenerative and neurodevelopmental disorders, overview. GGTI is localized at the neuromuscular junction and regulates agrin-induced clustering of acetylcholine receptors by interacting with muscle-specific receptor tyrosine kinase. Importance of prenylation in synaptic function. GGTI promotes neuronal dendritogenesis via increasing the membrane association of Rac1 in CNS neurons) [Rattus norvegicus]; physiological function (role of geranylgeranyltransferase I-mediated protein prenylation in the brain. GGTI and geranylgeranylation are involved in neurodegenerative diseases, e.g., aging, Alzheimer's disease, multiple sclerosis, and Niemann-Pick disease type C, mechanism of GGTI-mediated isoprenylation in the pathogenesis of neurodegenerative and neurodevelopmental disorders, overview. Importance of prenylation in synaptic function. GGTI not only regulates the basal neuronal dendritic growth but also mediates neuronal activity and BDNF-induced dendritogenesis. GGTI promotes neuronal dendritogenesis via increasing the membrane association of Rac1 in CNS neurons) [Mus musculus]; physiological function (role of geranylgeranyltransferase I-mediated protein prenylation in the brain. GGTI and geranylgeranylation are involved in neurodegenerative diseases, e.g., aging, Alzheimer's disease, multiple sclerosis, and Niemann-Pick disease type C, mechanism of GGTI-mediated isoprenylation in the pathogenesis of neurodegenerative and neurodevelopmental disorders, overview. Importance of prenylation in synaptic function. GGTI not only regulates the basal neuronal dendritic growth but also mediates neuronal activity and BDNF-induced dendritogenesis. GGTI promotes neuronal dendritogenesis via increasing the membrane association of Rac1 in CNS neurons. Roles of the enzyme in aging, overview) [Homo sapiens]; physiological function (role of geranylgeranyltransferase I-mediated protein prenylation in the brain. GGTI and geranylgeranylation are involved in neurodegenerative diseases, e.g., aging, Alzheimer's disease, multiple sclerosis, and Niemann-Pick disease type C, mechanism of GGTI-mediated isoprenylation in the pathogenesis of neurodegenerative and neurodevelopmental disorders, overview. neuromuscular junction. GGTI is localized at the neuromuscular junction and regulates agrin-induced clustering of acetylcholine receptors by interacting with muscle-specific receptor tyrosine kinase. Importance of prenylation in synaptic function. GGTI promotes neuronal dendritogenesis via increasing the membrane association of Rac1 in CNS neurons) [Rattus norvegicus]
Localisation: neuromuscular junction (GGTI is localized at the neuromuscular junction and regulates agrin-induced clustering of acetylcholine receptors by interacting with muscle-specific receptor tyrosine kinase) [Rattus norvegicus]
Source tissue: brain (high enzyme activity. GGTI expression and activity are particularly enriched in the adult brain and developmentally regulated after birth in various mammalian tissues) [Rattus norvegicus, Homo sapiens, Mus musculus]; cell culture (the expression of GGTIalpha in cultured hippocampal neurons gradually increases and peaks at approximately 8 days in vitro) [Rattus norvegicus]; cell culture (the expression of GGTIbeta in cultured hippocampal neurons gradually increases and peaks at approximately 8 days in vitro) [Rattus norvegicus]; cerebellum [Rattus norvegicus]; cerebellum (GGTIbeta protein level and/or GGTI activity increase gradually from P0 to adult in rat cerebellum) [Rattus norvegicus]; hippocampus (hippocampal neurons and abundantly located in synaptosome and postsynaptic density fractions from P14 rat hippocampus, GGTIbeta protein level and/or GGTI activity increase gradually from P0 to adult in rat hippocampus. The expression of GGTIbeta in cultured hippocampal neurons gradually increases and peaks at approximately 8 days in vitro) [Rattus norvegicus]; hippocampus (hippocampal neurons and abundantly located in synaptosome and postsynaptic density fractions from P14 rat hippocampus. The expression of GGTIalpha in cultured hippocampal neurons gradually increases and peaks at approximately 8 days in vitro) [Rattus norvegicus]; kidney [Rattus norvegicus, Homo sapiens, Mus musculus]; liver (low enzyme activity) [Rattus norvegicus, Homo sapiens, Mus musculus]; lung [Rattus norvegicus, Homo sapiens, Mus musculus]; nervous system [Rattus norvegicus, Homo sapiens, Mus musculus]; neuron [Rattus norvegicus, Homo sapiens, Mus musculus]; Purkinje cell [Rattus norvegicus]
Subunits: both alpha and beta subunits are composed primarily of alpha helices. The beta subunits of GGTI consist of 13 alpha helices, and 12 of them are folded into an alpha-alpha barrel. The helices of the alpha subunit are arranged in a crescent-shaped superhelix that wraps around the alpha-alpha barrel of beta subunit. This arrangement creates a deep, funnel-shaped cavity in the center of the barrel, and the active sites of GGTI are located within this cavity [Rattus norvegicus, Homo sapiens, Mus musculus]